# Pigmented Basal Cell Carcinoma
Organism: Homo sapiens
Source: DisGeNet, disease

Members (28):
ASIP, BAP1, CLPTM1L, ERBB2, FBXW7, GLI2, IL6, KRT17, KRT5, LATS1, MC1R, MYCN, PIK3CA, PPP6C, PTCH1, PTCH2, PTPN14, RASA1, RB1, SLC45A2, SMO, SUFU, TERT, TP53, TYR, WHR1, XPA, XRCC3